One subsystem of iCHOv1, a genome-scale metabolic model of Cricetulus griseus: 1433 reactions and 225 genes (part 6 of 9).

709. Y+LAT2 Utilized transport
   L-Homoserine [cytosol] + Sodium [extracellular space] + L-Tryptophan [extracellular space] → L-Homoserine [extracellular space] + Sodium [cytosol] + L-Tryptophan [cytosol]
   Genes: Slc7a6 and Slc3a2
   MetaNetX MNXR105687

710. Y+LAT2 Utilized transport
   L-Homoserine [extracellular space] + Sodium [extracellular space] + L-Phenylalanine [cytosol] → L-Homoserine [cytosol] + Sodium [cytosol] + L-Phenylalanine [extracellular space]
   Genes: Slc7a6 and Slc3a2
   MetaNetX MNXR105800

711. Y+LAT2 Utilized transport
   L-Homoserine [cytosol] + Sodium [extracellular space] + L-Tyrosine [extracellular space] → L-Homoserine [extracellular space] + Sodium [cytosol] + L-Tyrosine [cytosol]
   Genes: Slc7a6 and Slc3a2
   MetaNetX MNXR105717

712. Y+LAT2 Utilized transport
   L-Homoserine [extracellular space] + Sodium [extracellular space] + L-Tyrosine [cytosol] → L-Homoserine [cytosol] + Sodium [cytosol] + L-Tyrosine [extracellular space]
   Genes: Slc7a6 and Slc3a2
   MetaNetX MNXR105801

713. Y+LAT2 Utilized transport
   L-Homoserine [cytosol] + Sodium [extracellular space] + L-Proline [extracellular space] → L-Homoserine [extracellular space] + Sodium [cytosol] + L-Proline [cytosol]
   Genes: Slc7a6 and Slc3a2
   MetaNetX MNXR105757

714. Y+LAT2 Utilized transport
   L-Homoserine [extracellular space] + L-Leucine [cytosol] + Sodium [extracellular space] → L-Homoserine [cytosol] + L-Leucine [extracellular space] + Sodium [cytosol]
   Genes: Slc7a6 and Slc3a2
   MetaNetX MNXR105803

715. Y+LAT2 Utilized transport
   L-Homoserine [cytosol] + L-Leucine [extracellular space] + Sodium [extracellular space] → L-Homoserine [extracellular space] + L-Leucine [cytosol] + Sodium [cytosol]
   Genes: Slc7a6 and Slc3a2
   MetaNetX MNXR105742

716. Y+LAT2 Utilized transport
   L-Homoserine [extracellular space] + Sodium [extracellular space] + L-Proline [cytosol] → L-Homoserine [cytosol] + Sodium [cytosol] + L-Proline [extracellular space]
   Genes: Slc7a6 and Slc3a2
   MetaNetX MNXR105804

717. Y+LAT2 Utilized transport
   L-Homoserine [cytosol] + Sodium [extracellular space] + L-Valine [extracellular space] → L-Homoserine [extracellular space] + Sodium [cytosol] + L-Valine [cytosol]
   Genes: Slc7a6 and Slc3a2
   MetaNetX MNXR105782

718. Y+LAT2 Utilized transport
   L-Homoserine [extracellular space] + Sodium [extracellular space] + L-Valine [cytosol] → L-Homoserine [cytosol] + Sodium [cytosol] + L-Valine [extracellular space]
   Genes: Slc7a6 and Slc3a2
   MetaNetX MNXR105806

719. Y+LAT2 Utilized transport
   L-Homoserine [cytosol] + Sodium [extracellular space] + L-Threonine [extracellular space] → L-Homoserine [extracellular space] + Sodium [cytosol] + L-Threonine [cytosol]
   Genes: Slc7a6 and Slc3a2
   MetaNetX MNXR105792

720. Y+LAT2 Utilized transport
   L-Homoserine [extracellular space] + Sodium [extracellular space] + L-Threonine [cytosol] → L-Homoserine [cytosol] + Sodium [cytosol] + L-Threonine [extracellular space]
   Genes: Slc7a6 and Slc3a2
   MetaNetX MNXR105807

721. Y+LAT2 Utilized transport
   L-Homoserine [cytosol] + L-Isoleucine [extracellular space] + Sodium [extracellular space] → L-Homoserine [extracellular space] + L-Isoleucine [cytosol] + Sodium [cytosol]
   Genes: Slc7a6 and Slc3a2
   MetaNetX MNXR105823

722. Y+LAT2 Utilized transport
   L-Homoserine [extracellular space] + L-Isoleucine [cytosol] + Sodium [extracellular space] → L-Homoserine [cytosol] + L-Isoleucine [extracellular space] + Sodium [cytosol]
   Genes: Slc7a6 and Slc3a2
   MetaNetX MNXR105808

723. Amino Acid-Polyamine-Organocation (APC) TCDB:2.A.3.8.15
   L-Homoserine [cytosol] + Ornithine [extracellular space] → L-Homoserine [extracellular space] + Ornithine [cytosol]
   Genes: Slc7a6 and Slc3a2
   MetaNetX MNXR105947

724. Y+LAT2 Utilized transport
   L-Homoserine [extracellular space] + L-Lysine [cytosol] + Sodium [extracellular space] → L-Homoserine [cytosol] + L-Lysine [extracellular space] + Sodium [cytosol]
   Genes: Slc7a6 and Slc3a2
   MetaNetX MNXR105893

725. Amino Acid-Polyamine-Organocation (APC) TCDB:2.A.3.8.15
   L-Homoserine [cytosol] + L-Lysine [extracellular space] → L-Homoserine [extracellular space] + L-Lysine [cytosol]
   Genes: Slc7a6 and Slc3a2
   MetaNetX MNXR105917

726. Y+LAT2 Utilized transport
   L-Homoserine [extracellular space] + Sodium [extracellular space] + Ornithine [cytosol] → L-Homoserine [cytosol] + Sodium [cytosol] + Ornithine [extracellular space]
   Genes: Slc7a6 and Slc3a2
   MetaNetX MNXR105895

727. Amino Acid-Polyamine-Organocation (APC) TCDB:2.A.3.8.15
   L-Histidine [extracellular space] + L-Homoserine [cytosol] → L-Histidine [cytosol] + L-Homoserine [extracellular space]
   Genes: Slc7a6 and Slc3a2
   MetaNetX MNXR105963

728. Y+LAT2 Utilized transport
   L-Histidine [cytosol] + L-Leucine [extracellular space] + Sodium [extracellular space] → L-Histidine [extracellular space] + L-Leucine [cytosol] + Sodium [cytosol]
   Genes: Slc7a6 and Slc3a2
   MetaNetX MNXR105871

729. Amino Acid-Polyamine-Organocation (APC) TCDB:2.A.3.8.15
   L-Histidine [extracellular space] + L-Serine [cytosol] → L-Histidine [cytosol] + L-Serine [extracellular space]
   Genes: Slc7a6 and Slc3a2
   MetaNetX MNXR105952

730. Y+LAT2 Utilized transport
   L-Histidine [cytosol] + Sodium [extracellular space] + L-Serine [extracellular space] → L-Histidine [extracellular space] + Sodium [cytosol] + L-Serine [cytosol]
   Genes: Slc7a6 and Slc3a2
   MetaNetX MNXR105841

731. Amino Acid-Polyamine-Organocation (APC) TCDB:2.A.3.8.15
   L-Histidine [extracellular space] + L-Methionine [cytosol] → L-Histidine [cytosol] + L-Methionine [extracellular space]
   Genes: Slc7a6 and Slc3a2
   MetaNetX MNXR105953

732. Y+LAT2 Utilized transport
   L-Histidine [cytosol] + L-Methionine [extracellular space] + Sodium [extracellular space] → L-Histidine [extracellular space] + L-Methionine [cytosol] + Sodium [cytosol]
   Genes: Slc7a6 and Slc3a2
   MetaNetX MNXR105846

733. Amino Acid-Polyamine-Organocation (APC) TCDB:2.A.3.8.15
   L-Histidine [extracellular space] + L-Tryptophan [cytosol] → L-Histidine [cytosol] + L-Tryptophan [extracellular space]
   Genes: Slc7a6 and Slc3a2
   MetaNetX MNXR105954

734. Y+LAT2 Utilized transport
   L-Histidine [cytosol] + Sodium [extracellular space] + L-Proline [extracellular space] → L-Histidine [extracellular space] + Sodium [cytosol] + L-Proline [cytosol]
   Genes: Slc7a6 and Slc3a2
   MetaNetX MNXR105876

735. Amino Acid-Polyamine-Organocation (APC) TCDB:2.A.3.8.15
   L-Histidine [extracellular space] + L-Phenylalanine [cytosol] → L-Histidine [cytosol] + L-Phenylalanine [extracellular space]
   Genes: Slc7a6 and Slc3a2
   MetaNetX MNXR105955

736. Y+LAT2 Utilized transport
   L-Histidine [cytosol] + Sodium [extracellular space] + L-Tryptophan [extracellular space] → L-Histidine [extracellular space] + Sodium [cytosol] + L-Tryptophan [cytosol]
   Genes: Slc7a6 and Slc3a2
   MetaNetX MNXR105851

737. Amino Acid-Polyamine-Organocation (APC) TCDB:2.A.3.8.15
   L-Histidine [extracellular space] + L-Tyrosine [cytosol] → L-Histidine [cytosol] + L-Tyrosine [extracellular space]
   Genes: Slc7a6 and Slc3a2
   MetaNetX MNXR105956

738. Y+LAT2 Utilized transport
   L-Histidine [cytosol] + Sodium [extracellular space] + L-Phenylalanine [extracellular space] → L-Histidine [extracellular space] + Sodium [cytosol] + L-Phenylalanine [cytosol]
   Genes: Slc7a6 and Slc3a2
   MetaNetX MNXR105856

739. Amino Acid-Polyamine-Organocation (APC) TCDB:2.A.3.8.15
   L-Histidine [extracellular space] + L-Leucine [cytosol] → L-Histidine [cytosol] + L-Leucine [extracellular space]
   Genes: Slc7a6 and Slc3a2
   MetaNetX MNXR105958

740. Y+LAT2 Utilized transport
   L-Histidine [cytosol] + Sodium [extracellular space] + L-Tyrosine [extracellular space] → L-Histidine [extracellular space] + Sodium [cytosol] + L-Tyrosine [cytosol]
   Genes: Slc7a6 and Slc3a2
   MetaNetX MNXR105861

741. Amino Acid-Polyamine-Organocation (APC) TCDB:2.A.3.8.15
   L-Histidine [extracellular space] + L-Proline [cytosol] → L-Histidine [cytosol] + L-Proline [extracellular space]
   Genes: Slc7a6 and Slc3a2
   MetaNetX MNXR105959

742. Y+LAT2 Utilized transport
   L-Histidine [cytosol] + Sodium [extracellular space] + L-Valine [extracellular space] → L-Histidine [extracellular space] + Sodium [cytosol] + L-Valine [cytosol]
   Genes: Slc7a6 and Slc3a2
   MetaNetX MNXR105886

743. Amino Acid-Polyamine-Organocation (APC) TCDB:2.A.3.8.15
   L-Histidine [extracellular space] + L-Valine [cytosol] → L-Histidine [cytosol] + L-Valine [extracellular space]
   Genes: Slc7a6 and Slc3a2
   MetaNetX MNXR105961

744. Y+LAT2 Utilized transport
   L-Histidine [cytosol] + Sodium [extracellular space] + L-Threonine [extracellular space] → L-Histidine [extracellular space] + Sodium [cytosol] + L-Threonine [cytosol]
   Genes: Slc7a6 and Slc3a2
   MetaNetX MNXR105891

745. Amino Acid-Polyamine-Organocation (APC) TCDB:2.A.3.8.15
   L-Histidine [extracellular space] + L-Threonine [cytosol] → L-Histidine [cytosol] + L-Threonine [extracellular space]
   Genes: Slc7a6 and Slc3a2
   MetaNetX MNXR105962

746. Y+LAT2 Utilized transport
   L-Histidine [cytosol] + L-Homoserine [extracellular space] + Sodium [extracellular space] → L-Histidine [extracellular space] + L-Homoserine [cytosol] + Sodium [cytosol]
   Genes: Slc7a6 and Slc3a2
   MetaNetX MNXR105896

747. Amino Acid-Polyamine-Organocation (APC) TCDB:2.A.3.8.15
   L-Histidine [extracellular space] + L-Isoleucine [cytosol] → L-Histidine [cytosol] + L-Isoleucine [extracellular space]
   Genes: Slc7a6 and Slc3a2
   MetaNetX MNXR105964

748. Y+LAT2 Utilized transport
   L-Histidine [cytosol] + L-Isoleucine [extracellular space] + Sodium [extracellular space] → L-Histidine [extracellular space] + L-Isoleucine [cytosol] + Sodium [cytosol]
   Genes: Slc7a6 and Slc3a2
   MetaNetX MNXR105901

749. Amino Acid-Polyamine-Organocation (APC) TCDB:2.A.3.8.1
   L-Isoleucine [cytosol] + L-Serine [extracellular space] ⇌ L-Isoleucine [extracellular space] + L-Serine [cytosol]
   MetaNetX MNXR105550

750. L-isoleucine transport in via sodium symport
   L-Isoleucine [extracellular space] + Sodium [extracellular space] → L-Isoleucine [cytosol] + Sodium [cytosol]
   Genes: Slc6a14 or Slc6a15 or Slc6a17 or Slc6a18 or Slc6a19
   Rhea 29278, 29276; MetaNetX MNXR100823

751. Amino Acid-Polyamine-Organocation (APC) TCDB:2.A.3.8.1
   L-Isoleucine [cytosol] + L-Methionine [extracellular space] ⇌ L-Isoleucine [extracellular space] + L-Methionine [cytosol]
   MetaNetX MNXR105560

752. Amino Acid-Polyamine-Organocation (APC) TCDB:2.A.3.8.1
   L-Isoleucine [cytosol] + L-Proline [extracellular space] ⇌ L-Isoleucine [extracellular space] + L-Proline [cytosol]
   Genes: Slc7a5 and Slc3a2
   MetaNetX MNXR105596

753. Amino Acid-Polyamine-Organocation (APC) TCDB:2.A.3.8.1
   L-Isoleucine [cytosol] + L-Tryptophan [extracellular space] ⇌ L-Isoleucine [extracellular space] + L-Tryptophan [cytosol]
   MetaNetX MNXR105570

754. Amino Acid-Polyamine-Organocation (APC) TCDB:2.A.3.8.1
   L-Isoleucine [cytosol] + L-Tyrosine [extracellular space] ⇌ L-Isoleucine [extracellular space] + L-Tyrosine [cytosol]
   MetaNetX MNXR105580

755. Amino Acid-Polyamine-Organocation (APC) TCDB:2.A.3.8.1
   L-Isoleucine [cytosol] + L-Valine [extracellular space] ⇌ L-Isoleucine [extracellular space] + L-Valine [cytosol]
   Genes: Slc7a5 and Slc3a2
   MetaNetX MNXR105603

756. Amino Acid-Polyamine-Organocation (APC) TCDB:2.A.3.8.1
   L-Isoleucine [cytosol] + L-Threonine [extracellular space] ⇌ L-Isoleucine [extracellular space] + L-Threonine [cytosol]
   Genes: Slc7a5 and Slc3a2
   MetaNetX MNXR105605

757. Y+LAT2 Utilized transport
   L-Isoleucine [extracellular space] + Sodium [extracellular space] + L-Serine [cytosol] → L-Isoleucine [cytosol] + Sodium [cytosol] + L-Serine [extracellular space]
   Genes: Slc7a6 and Slc3a2
   MetaNetX MNXR105812

758. Y+LAT2 Utilized transport
   L-Isoleucine [cytosol] + Sodium [extracellular space] + L-Serine [extracellular space] → L-Isoleucine [extracellular space] + Sodium [cytosol] + L-Serine [cytosol]
   Genes: Slc7a6 and Slc3a2
   MetaNetX MNXR105658

759. Y+LAT2 Utilized transport
   L-Isoleucine [extracellular space] + L-Methionine [cytosol] + Sodium [extracellular space] → L-Isoleucine [cytosol] + L-Methionine [extracellular space] + Sodium [cytosol]
   Genes: Slc7a6 and Slc3a2
   MetaNetX MNXR105813

760. Y+LAT2 Utilized transport
   L-Isoleucine [cytosol] + L-Methionine [extracellular space] + Sodium [extracellular space] → L-Isoleucine [extracellular space] + L-Methionine [cytosol] + Sodium [cytosol]
   Genes: Slc7a6 and Slc3a2
   MetaNetX MNXR105673

761. Y+LAT2 Utilized transport
   L-Isoleucine [extracellular space] + Sodium [extracellular space] + L-Tryptophan [cytosol] → L-Isoleucine [cytosol] + Sodium [cytosol] + L-Tryptophan [extracellular space]
   Genes: Slc7a6 and Slc3a2
   MetaNetX MNXR105814

762. Y+LAT2 Utilized transport
   L-Isoleucine [cytosol] + Sodium [extracellular space] + L-Phenylalanine [extracellular space] → L-Isoleucine [extracellular space] + Sodium [cytosol] + L-Phenylalanine [cytosol]
   Genes: Slc7a6 and Slc3a2
   MetaNetX MNXR105703

763. Y+LAT2 Utilized transport
   L-Isoleucine [extracellular space] + Sodium [extracellular space] + L-Phenylalanine [cytosol] → L-Isoleucine [cytosol] + Sodium [cytosol] + L-Phenylalanine [extracellular space]
   Genes: Slc7a6 and Slc3a2
   MetaNetX MNXR105815

764. Y+LAT2 Utilized transport
   L-Isoleucine [cytosol] + Sodium [extracellular space] + L-Tryptophan [extracellular space] → L-Isoleucine [extracellular space] + Sodium [cytosol] + L-Tryptophan [cytosol]
   Genes: Slc7a6 and Slc3a2
   MetaNetX MNXR105688

765. Y+LAT2 Utilized transport
   L-Isoleucine [extracellular space] + Sodium [extracellular space] + L-Tyrosine [cytosol] → L-Isoleucine [cytosol] + Sodium [cytosol] + L-Tyrosine [extracellular space]
   Genes: Slc7a6 and Slc3a2
   MetaNetX MNXR105816

766. Y+LAT2 Utilized transport
   L-Isoleucine [cytosol] + Sodium [extracellular space] + L-Tyrosine [extracellular space] → L-Isoleucine [extracellular space] + Sodium [cytosol] + L-Tyrosine [cytosol]
   Genes: Slc7a6 and Slc3a2
   MetaNetX MNXR105718

767. Y+LAT2 Utilized transport
   L-Isoleucine [extracellular space] + L-Leucine [cytosol] + Sodium [extracellular space] → L-Isoleucine [cytosol] + L-Leucine [extracellular space] + Sodium [cytosol]
   Genes: Slc7a6 and Slc3a2
   MetaNetX MNXR105818

768. Y+LAT2 Utilized transport
   L-Isoleucine [cytosol] + Sodium [extracellular space] + L-Proline [extracellular space] → L-Isoleucine [extracellular space] + Sodium [cytosol] + L-Proline [cytosol]
   Genes: Slc7a6 and Slc3a2
   MetaNetX MNXR105758

769. Y+LAT2 Utilized transport
   L-Isoleucine [extracellular space] + Sodium [extracellular space] + L-Proline [cytosol] → L-Isoleucine [cytosol] + Sodium [cytosol] + L-Proline [extracellular space]
   Genes: Slc7a6 and Slc3a2
   MetaNetX MNXR105819

770. Y+LAT2 Utilized transport
   L-Isoleucine [cytosol] + L-Leucine [extracellular space] + Sodium [extracellular space] → L-Isoleucine [extracellular space] + L-Leucine [cytosol] + Sodium [cytosol]
   Genes: Slc7a6 and Slc3a2
   MetaNetX MNXR105743

771. Y+LAT2 Utilized transport
   L-Isoleucine [extracellular space] + Sodium [extracellular space] + L-Valine [cytosol] → L-Isoleucine [cytosol] + Sodium [cytosol] + L-Valine [extracellular space]
   Genes: Slc7a6 and Slc3a2
   MetaNetX MNXR105821

772. Y+LAT2 Utilized transport
   L-Isoleucine [cytosol] + Sodium [extracellular space] + L-Valine [extracellular space] → L-Isoleucine [extracellular space] + Sodium [cytosol] + L-Valine [cytosol]
   Genes: Slc7a6 and Slc3a2
   MetaNetX MNXR105783

773. Y+LAT2 Utilized transport
   L-Isoleucine [extracellular space] + Sodium [extracellular space] + L-Threonine [cytosol] → L-Isoleucine [cytosol] + Sodium [cytosol] + L-Threonine [extracellular space]
   Genes: Slc7a6 and Slc3a2
   MetaNetX MNXR105822

774. Y+LAT2 Utilized transport
   L-Isoleucine [cytosol] + Sodium [extracellular space] + L-Threonine [extracellular space] → L-Isoleucine [extracellular space] + Sodium [cytosol] + L-Threonine [cytosol]
   Genes: Slc7a6 and Slc3a2
   MetaNetX MNXR105793

775. Y+LAT2 Utilized transport
   L-Isoleucine [extracellular space] + L-Lysine [cytosol] + Sodium [extracellular space] → L-Isoleucine [cytosol] + L-Lysine [extracellular space] + Sodium [cytosol]
   Genes: Slc7a6 and Slc3a2
   MetaNetX MNXR105898

776. Amino Acid-Polyamine-Organocation (APC) TCDB:2.A.3.8.15
   L-Isoleucine [cytosol] + Ornithine [extracellular space] → L-Isoleucine [extracellular space] + Ornithine [cytosol]
   Genes: Slc7a6 and Slc3a2
   MetaNetX MNXR105948

777. Y+LAT2 Utilized transport
   L-Isoleucine [extracellular space] + Sodium [extracellular space] + Ornithine [cytosol] → L-Isoleucine [cytosol] + Sodium [cytosol] + Ornithine [extracellular space]
   Genes: Slc7a6 and Slc3a2
   MetaNetX MNXR105900

778. Amino Acid-Polyamine-Organocation (APC) TCDB:2.A.3.8.15
   L-Isoleucine [cytosol] + L-Lysine [extracellular space] → L-Isoleucine [extracellular space] + L-Lysine [cytosol]
   Genes: Slc7a6 and Slc3a2
   MetaNetX MNXR105918

779. LYStiDF
   L-Lysine [extracellular space] ⇌ L-Lysine [cytosol]
   Genes: Slc7a1 or Slc7a2 or Slc7a3
   MetaNetX MNXR101269

780. Serine/Lysine Na-dependent exchange (Ser in)
   L-Lysine [cytosol] + Sodium [extracellular space] + L-Serine [extracellular space] → L-Lysine [extracellular space] + Sodium [cytosol] + L-Serine [cytosol]
   Genes: Slc3a1 and Slc7a7
   MetaNetX MNXR104345

781. L-lysine transport in via sodium symport
   L-Lysine [extracellular space] + Sodium [extracellular space] → L-Lysine [cytosol] + Sodium [cytosol]
   Genes: Slc6a14
   MetaNetX MNXR101268

782. Y+LAT2 Utilized transport
   L-Lysine [extracellular space] + Ornithine [cytosol] ⇌ L-Lysine [cytosol] + Ornithine [extracellular space]
   Genes: Slc7a6 and Slc3a2
   MetaNetX MNXR105607

783. Y+LAT2 Utilized transport
   L-Leucine [extracellular space] + L-Lysine [cytosol] + Sodium [extracellular space] → L-Leucine [cytosol] + L-Lysine [extracellular space] + Sodium [cytosol]
   Genes: Slc7a6 and Slc3a2
   MetaNetX MNXR105868

784. Transport of L-Leucine into the cell and efflux of L-Phenylalanine out of the cell by LAT2 on the basolateral surfaces of kidney and intestine and Amino Acid-Polyamine-Organocation (APC) TCDB:2.A.3.8.1
   L-Leucine [extracellular space] + L-Phenylalanine [cytosol] ⇌ L-Leucine [cytosol] + L-Phenylalanine [extracellular space]
   Genes: Slc7a8 and Slc3a2
   MetaNetX MNXR101052

785. L-leucine transport via diffusion
   L-Leucine [extracellular space] ⇌ L-Leucine [cytosol]
   Genes: Slc43a1 or Slc43a2
   MetaNetX MNXR101057

786. Methionine/Leucine exchange (Met in)
   L-Leucine [cytosol] + L-Methionine [extracellular space] → L-Leucine [extracellular space] + L-Methionine [cytosol]
   Genes: Slc3a2 and Slc7a5
   MetaNetX MNXR101477

787. L-leucine transport in via sodium symport
   L-Leucine [extracellular space] + Sodium [extracellular space] → L-Leucine [cytosol] + Sodium [cytosol]
   Genes: Slc6a14 or Slc6a15 or Slc6a17 or Slc6a18 or Slc6a19
   Rhea 29264, 29263; MetaNetX MNXR101056

788. Transport of L-Valine by LAT1 in association with 4F2hc, across the apical surface of the memebranes and Amino Acid-Polyamine-Organocation (APC) TCDB:2.A.3.8.1
   L-Leucine [cytosol] + L-Valine [extracellular space] ⇌ L-Leucine [extracellular space] + L-Valine [cytosol]
   Genes: Slc7a5 and Slc3a2
   MetaNetX MNXR105184

789. Amino Acid-Polyamine-Organocation (APC) TCDB:2.A.3.8.1
   L-Leucine [cytosol] + L-Serine [extracellular space] ⇌ L-Leucine [extracellular space] + L-Serine [cytosol]
   MetaNetX MNXR105544

790. Amino Acid-Polyamine-Organocation (APC) TCDB:2.A.3.8.1
   L-Leucine [cytosol] + L-Tryptophan [extracellular space] ⇌ L-Leucine [extracellular space] + L-Tryptophan [cytosol]
   MetaNetX MNXR105564

791. Amino Acid-Polyamine-Organocation (APC) TCDB:2.A.3.8.1
   L-Leucine [cytosol] + L-Tyrosine [extracellular space] ⇌ L-Leucine [extracellular space] + L-Tyrosine [cytosol]
   MetaNetX MNXR105574

792. Amino Acid-Polyamine-Organocation (APC) TCDB:2.A.3.8.1
   L-Leucine [extracellular space] + L-Proline [cytosol] ⇌ L-Leucine [cytosol] + L-Proline [extracellular space]
   Genes: Slc7a5 and Slc3a2
   MetaNetX MNXR105588

793. Y+LAT2 Utilized transport
   L-Leucine [cytosol] + Sodium [extracellular space] + L-Serine [extracellular space] → L-Leucine [extracellular space] + Sodium [cytosol] + L-Serine [cytosol]
   Genes: Slc7a6 and Slc3a2
   MetaNetX MNXR105654

794. Amino Acid-Polyamine-Organocation (APC) TCDB:2.A.3.8.1
   L-Leucine [extracellular space] + L-Threonine [cytosol] ⇌ L-Leucine [cytosol] + L-Threonine [extracellular space]
   Genes: Slc7a5 and Slc3a2
   MetaNetX MNXR105590

795. Y+LAT2 Utilized transport
   L-Leucine [cytosol] + L-Methionine [extracellular space] + Sodium [extracellular space] → L-Leucine [extracellular space] + L-Methionine [cytosol] + Sodium [cytosol]
   Genes: Slc7a6 and Slc3a2
   MetaNetX MNXR105667

796. Y+LAT2 Utilized transport
   L-Leucine [extracellular space] + Sodium [extracellular space] + L-Serine [cytosol] → L-Leucine [cytosol] + Sodium [cytosol] + L-Serine [extracellular space]
   Genes: Slc7a6 and Slc3a2
   MetaNetX MNXR105732

797. Y+LAT2 Utilized transport
   L-Leucine [cytosol] + Sodium [extracellular space] + L-Tryptophan [extracellular space] → L-Leucine [extracellular space] + Sodium [cytosol] + L-Tryptophan [cytosol]
   Genes: Slc7a6 and Slc3a2
   MetaNetX MNXR105682

798. Y+LAT2 Utilized transport
   L-Leucine [extracellular space] + L-Methionine [cytosol] + Sodium [extracellular space] → L-Leucine [cytosol] + L-Methionine [extracellular space] + Sodium [cytosol]
   Genes: Slc7a6 and Slc3a2
   MetaNetX MNXR105733

799. Y+LAT2 Utilized transport
   L-Leucine [cytosol] + Sodium [extracellular space] + L-Tyrosine [extracellular space] → L-Leucine [extracellular space] + Sodium [cytosol] + L-Tyrosine [cytosol]
   Genes: Slc7a6 and Slc3a2
   MetaNetX MNXR105712

800. Y+LAT2 Utilized transport
   L-Leucine [extracellular space] + Sodium [extracellular space] + L-Tryptophan [cytosol] → L-Leucine [cytosol] + Sodium [cytosol] + L-Tryptophan [extracellular space]
   Genes: Slc7a6 and Slc3a2
   MetaNetX MNXR105734

801. Y+LAT2 Utilized transport
   L-Leucine [cytosol] + Sodium [extracellular space] + L-Phenylalanine [extracellular space] → L-Leucine [extracellular space] + Sodium [cytosol] + L-Phenylalanine [cytosol]
   Genes: Slc7a6 and Slc3a2
   MetaNetX MNXR105697

802. Y+LAT2 Utilized transport
   L-Leucine [extracellular space] + Sodium [extracellular space] + L-Phenylalanine [cytosol] → L-Leucine [cytosol] + Sodium [cytosol] + L-Phenylalanine [extracellular space]
   Genes: Slc7a6 and Slc3a2
   MetaNetX MNXR105735

803. Y+LAT2 Utilized transport
   L-Leucine [cytosol] + Sodium [extracellular space] + L-Valine [extracellular space] → L-Leucine [extracellular space] + Sodium [cytosol] + L-Valine [cytosol]
   Genes: Slc7a6 and Slc3a2
   MetaNetX MNXR105778

804. Y+LAT2 Utilized transport
   L-Leucine [extracellular space] + Sodium [extracellular space] + L-Tyrosine [cytosol] → L-Leucine [cytosol] + Sodium [cytosol] + L-Tyrosine [extracellular space]
   Genes: Slc7a6 and Slc3a2
   MetaNetX MNXR105736

805. Y+LAT2 Utilized transport
   L-Leucine [cytosol] + Sodium [extracellular space] + L-Proline [extracellular space] → L-Leucine [extracellular space] + Sodium [cytosol] + L-Proline [cytosol]
   Genes: Slc7a6 and Slc3a2
   MetaNetX MNXR105753

806. Y+LAT2 Utilized transport
   L-Leucine [extracellular space] + Sodium [extracellular space] + L-Proline [cytosol] → L-Leucine [cytosol] + Sodium [cytosol] + L-Proline [extracellular space]
   Genes: Slc7a6 and Slc3a2
   MetaNetX MNXR105738

807. Y+LAT2 Utilized transport
   L-Leucine [cytosol] + Sodium [extracellular space] + L-Threonine [extracellular space] → L-Leucine [extracellular space] + Sodium [cytosol] + L-Threonine [cytosol]
   Genes: Slc7a6 and Slc3a2
   MetaNetX MNXR105789

808. Y+LAT2 Utilized transport
   L-Leucine [extracellular space] + Sodium [extracellular space] + L-Valine [cytosol] → L-Leucine [cytosol] + Sodium [cytosol] + L-Valine [extracellular space]
   Genes: Slc7a6 and Slc3a2
   MetaNetX MNXR105740

809. Amino Acid-Polyamine-Organocation (APC) TCDB:2.A.3.8.15
   L-Leucine [cytosol] + L-Lysine [extracellular space] → L-Leucine [extracellular space] + L-Lysine [cytosol]
   Genes: Slc7a6 and Slc3a2
   MetaNetX MNXR105912

810. Y+LAT2 Utilized transport
   L-Leucine [extracellular space] + Sodium [extracellular space] + L-Threonine [cytosol] → L-Leucine [cytosol] + Sodium [cytosol] + L-Threonine [extracellular space]
   Genes: Slc7a6 and Slc3a2
   MetaNetX MNXR105741

811. Transport of L-Threonine into the cell and efflux of L-Phenylalanine out of the cell by LAT2 on the basolateral surfaces of kidney and intestine and Amino Acid-Polyamine-Organocation (APC) TCDB:2.A.3.8.1
   L-Phenylalanine [cytosol] + L-Threonine [extracellular space] ⇌ L-Phenylalanine [extracellular space] + L-Threonine [cytosol]
   Genes: Slc7a8 and Slc3a2
   MetaNetX MNXR104844

812. L-phenylalanine transport in via sodium symport
   Sodium [extracellular space] + L-Phenylalanine [extracellular space] → Sodium [cytosol] + L-Phenylalanine [cytosol]
   Genes: Slc6a14 or Slc6a15 or Slc6a17 or Slc6a18 or Slc6a19
   MetaNetX MNXR102636

813. L-phenylalanine transport via diffusion (extracellular to cytosol)
   L-Phenylalanine [extracellular space] ⇌ L-Phenylalanine [cytosol]
   Rhea 27952, 27951; MetaNetX MNXR102637

814. Transport of L-Valine into the cell and efflux of L-Phenylalanine out of the cell by LAT2 on the basolateral surfaces of kidney and intestine and Amino Acid-Polyamine-Organocation (APC) TCDB:2.A.3.8.1
   L-Phenylalanine [cytosol] + L-Valine [extracellular space] ⇌ L-Phenylalanine [extracellular space] + L-Valine [cytosol]
   Genes: Slc7a8 and Slc3a2
   MetaNetX MNXR105185

815. Transport of L-Tyrosine into the cell and efflux of L-Phenylalanine out of the cell by LAT2 on the basolateral surfaces of kidney and intestine and Amino Acid-Polyamine-Organocation (APC) TCDB:2.A.3.8.1
   L-Phenylalanine [cytosol] + L-Tyrosine [extracellular space] ⇌ L-Phenylalanine [extracellular space] + L-Tyrosine [cytosol]
   Genes: Slc7a8 and Slc3a2
   MetaNetX MNXR104997

816. Amino Acid-Polyamine-Organocation (APC) TCDB:2.A.3.8.1
   L-Phenylalanine [cytosol] + L-Serine [extracellular space] ⇌ L-Phenylalanine [extracellular space] + L-Serine [cytosol]
   MetaNetX MNXR105541

817. Amino Acid-Polyamine-Organocation (APC) TCDB:2.A.3.8.1
   L-Phenylalanine [cytosol] + L-Tryptophan [extracellular space] ⇌ L-Phenylalanine [extracellular space] + L-Tryptophan [cytosol]
   MetaNetX MNXR105561

818. Amino Acid-Polyamine-Organocation (APC) TCDB:2.A.3.8.1
   L-Phenylalanine [extracellular space] + L-Proline [cytosol] ⇌ L-Phenylalanine [cytosol] + L-Proline [extracellular space]
   MetaNetX MNXR105571

819. Y+LAT2 Utilized transport
   Sodium [extracellular space] + L-Phenylalanine [cytosol] + L-Serine [extracellular space] → Sodium [cytosol] + L-Phenylalanine [extracellular space] + L-Serine [cytosol]
   Genes: Slc7a6 and Slc3a2
   MetaNetX MNXR105652

820. Y+LAT2 Utilized transport
   Sodium [extracellular space] + L-Phenylalanine [extracellular space] + L-Threonine [cytosol] → Sodium [cytosol] + L-Phenylalanine [cytosol] + L-Threonine [extracellular space]
   Genes: Slc7a6 and Slc3a2
   MetaNetX MNXR105701

821. Y+LAT2 Utilized transport
   L-Methionine [extracellular space] + Sodium [extracellular space] + L-Phenylalanine [cytosol] → L-Methionine [cytosol] + Sodium [cytosol] + L-Phenylalanine [extracellular space]
   Genes: Slc7a6 and Slc3a2
   MetaNetX MNXR105664

822. Y+LAT2 Utilized transport
   L-Methionine [cytosol] + Sodium [extracellular space] + L-Serine [extracellular space] → L-Methionine [extracellular space] + Sodium [cytosol] + L-Serine [cytosol]
   Genes: Slc7a6 and Slc3a2
   MetaNetX MNXR105650

823. Y+LAT2 Utilized transport
   L-Methionine [extracellular space] + Sodium [extracellular space] + L-Serine [cytosol] → L-Methionine [cytosol] + Sodium [cytosol] + L-Serine [extracellular space]
   Genes: Slc7a6 and Slc3a2
   MetaNetX MNXR105662

824. Y+LAT2 Utilized transport
   L-Methionine [cytosol] + Sodium [extracellular space] + L-Tryptophan [extracellular space] → L-Methionine [extracellular space] + Sodium [cytosol] + L-Tryptophan [cytosol]
   Genes: Slc7a6 and Slc3a2
   MetaNetX MNXR105678

825. Y+LAT2 Utilized transport
   L-Methionine [extracellular space] + Sodium [extracellular space] + L-Tryptophan [cytosol] → L-Methionine [cytosol] + Sodium [cytosol] + L-Tryptophan [extracellular space]
   Genes: Slc7a6 and Slc3a2
   MetaNetX MNXR105663

826. Y+LAT2 Utilized transport
   L-Methionine [cytosol] + Sodium [extracellular space] + L-Tyrosine [extracellular space] → L-Methionine [extracellular space] + Sodium [cytosol] + L-Tyrosine [cytosol]
   Genes: Slc7a6 and Slc3a2
   MetaNetX MNXR105708

827. Y+LAT2 Utilized transport
   L-Methionine [extracellular space] + Sodium [extracellular space] + L-Tyrosine [cytosol] → L-Methionine [cytosol] + Sodium [cytosol] + L-Tyrosine [extracellular space]
   Genes: Slc7a6 and Slc3a2
   MetaNetX MNXR105665

828. Y+LAT2 Utilized transport
   L-Methionine [cytosol] + Sodium [extracellular space] + L-Phenylalanine [extracellular space] → L-Methionine [extracellular space] + Sodium [cytosol] + L-Phenylalanine [cytosol]
   Genes: Slc7a6 and Slc3a2
   MetaNetX MNXR105693

829. Y+LAT2 Utilized transport
   L-Methionine [extracellular space] + Sodium [extracellular space] + L-Proline [cytosol] → L-Methionine [cytosol] + Sodium [cytosol] + L-Proline [extracellular space]
   Genes: Slc7a6 and Slc3a2
   MetaNetX MNXR105668

830. Y+LAT2 Utilized transport
   L-Methionine [cytosol] + Sodium [extracellular space] + L-Valine [extracellular space] → L-Methionine [extracellular space] + Sodium [cytosol] + L-Valine [cytosol]
   Genes: Slc7a6 and Slc3a2
   MetaNetX MNXR105773

831. Y+LAT2 Utilized transport
   L-Methionine [extracellular space] + Sodium [extracellular space] + L-Valine [cytosol] → L-Methionine [cytosol] + Sodium [cytosol] + L-Valine [extracellular space]
   Genes: Slc7a6 and Slc3a2
   MetaNetX MNXR105670

832. Y+LAT2 Utilized transport
   L-Methionine [cytosol] + Sodium [extracellular space] + L-Proline [extracellular space] → L-Methionine [extracellular space] + Sodium [cytosol] + L-Proline [cytosol]
   Genes: Slc7a6 and Slc3a2
   MetaNetX MNXR105748

833. Y+LAT2 Utilized transport
   L-Methionine [extracellular space] + Sodium [extracellular space] + L-Threonine [cytosol] → L-Methionine [cytosol] + Sodium [cytosol] + L-Threonine [extracellular space]
   Genes: Slc7a6 and Slc3a2
   MetaNetX MNXR105671

834. Y+LAT2 Utilized transport
   L-Methionine [cytosol] + Sodium [extracellular space] + L-Threonine [extracellular space] → L-Methionine [extracellular space] + Sodium [cytosol] + L-Threonine [cytosol]
   Genes: Slc7a6 and Slc3a2
   MetaNetX MNXR105785

835. Y+LAT2 Utilized transport
   L-Lysine [cytosol] + L-Methionine [extracellular space] + Sodium [extracellular space] → L-Lysine [extracellular space] + L-Methionine [cytosol] + Sodium [cytosol]
   Genes: Slc7a6 and Slc3a2
   MetaNetX MNXR105843

836. Amino Acid-Polyamine-Organocation (APC) TCDB:2.A.3.8.15
   L-Lysine [extracellular space] + L-Serine [cytosol] → L-Lysine [cytosol] + L-Serine [extracellular space]
   Genes: Slc7a6 and Slc3a2
   MetaNetX MNXR105906

837. Y+LAT2 Utilized transport
   L-Lysine [cytosol] + Sodium [extracellular space] + L-Proline [extracellular space] → L-Lysine [extracellular space] + Sodium [cytosol] + L-Proline [cytosol]
   Genes: Slc7a6 and Slc3a2
   MetaNetX MNXR105873

838. Amino Acid-Polyamine-Organocation (APC) TCDB:2.A.3.8.15
   L-Lysine [extracellular space] + L-Methionine [cytosol] → L-Lysine [cytosol] + L-Methionine [extracellular space]
   Genes: Slc7a6 and Slc3a2
   MetaNetX MNXR105907

839. Y+LAT2 Utilized transport
   L-Lysine [cytosol] + Sodium [extracellular space] + L-Tryptophan [extracellular space] → L-Lysine [extracellular space] + Sodium [cytosol] + L-Tryptophan [cytosol]
   Genes: Slc7a6 and Slc3a2
   MetaNetX MNXR105848

840. Amino Acid-Polyamine-Organocation (APC) TCDB:2.A.3.8.15
   L-Lysine [extracellular space] + L-Tryptophan [cytosol] → L-Lysine [cytosol] + L-Tryptophan [extracellular space]
   Genes: Slc7a6 and Slc3a2
   MetaNetX MNXR105908

841. Y+LAT2 Utilized transport
   L-Lysine [cytosol] + Sodium [extracellular space] + L-Phenylalanine [extracellular space] → L-Lysine [extracellular space] + Sodium [cytosol] + L-Phenylalanine [cytosol]
   Genes: Slc7a6 and Slc3a2
   MetaNetX MNXR105853

842. Amino Acid-Polyamine-Organocation (APC) TCDB:2.A.3.8.15
   L-Lysine [extracellular space] + L-Phenylalanine [cytosol] → L-Lysine [cytosol] + L-Phenylalanine [extracellular space]
   Genes: Slc7a6 and Slc3a2
   MetaNetX MNXR105909

843. Y+LAT2 Utilized transport
   L-Lysine [cytosol] + Sodium [extracellular space] + L-Valine [extracellular space] → L-Lysine [extracellular space] + Sodium [cytosol] + L-Valine [cytosol]
   Genes: Slc7a6 and Slc3a2
   MetaNetX MNXR105883

844. Amino Acid-Polyamine-Organocation (APC) TCDB:2.A.3.8.15
   L-Lysine [extracellular space] + L-Tyrosine [cytosol] → L-Lysine [cytosol] + L-Tyrosine [extracellular space]
   Genes: Slc7a6 and Slc3a2
   MetaNetX MNXR105910

845. Y+LAT2 Utilized transport
   L-Lysine [cytosol] + Sodium [extracellular space] + L-Tyrosine [extracellular space] → L-Lysine [extracellular space] + Sodium [cytosol] + L-Tyrosine [cytosol]
   Genes: Slc7a6 and Slc3a2
   MetaNetX MNXR105858

846. Amino Acid-Polyamine-Organocation (APC) TCDB:2.A.3.8.15
   L-Lysine [extracellular space] + L-Proline [cytosol] → L-Lysine [cytosol] + L-Proline [extracellular space]
   Genes: Slc7a6 and Slc3a2
   MetaNetX MNXR105913

847. Y+LAT2 Utilized transport
   L-Cysteine [extracellular space] + L-Lysine [cytosol] + Sodium [extracellular space] → L-Cysteine [cytosol] + L-Lysine [extracellular space] + Sodium [cytosol]
   Genes: Slc7a6 and Slc3a2
   MetaNetX MNXR105863

848. Amino Acid-Polyamine-Organocation (APC) TCDB:2.A.3.8.15
   L-Lysine [extracellular space] + L-Valine [cytosol] → L-Lysine [cytosol] + L-Valine [extracellular space]
   Genes: Slc7a6 and Slc3a2
   MetaNetX MNXR105915

849. Y+LAT2 Utilized transport
   L-Lysine [cytosol] + Sodium [extracellular space] + L-Threonine [extracellular space] → L-Lysine [extracellular space] + Sodium [cytosol] + L-Threonine [cytosol]
   Genes: Slc7a6 and Slc3a2
   MetaNetX MNXR105888

850. Amino Acid-Polyamine-Organocation (APC) TCDB:2.A.3.8.15
   L-Lysine [extracellular space] + L-Threonine [cytosol] → L-Lysine [cytosol] + L-Threonine [extracellular space]
   Genes: Slc7a6 and Slc3a2
   MetaNetX MNXR105916

851. L-serine/L-threonine Na-dependent exchange (Thr-L in)
   Sodium [extracellular space] + L-Serine [cytosol] + L-Threonine [extracellular space] → Sodium [cytosol] + L-Serine [extracellular space] + L-Threonine [cytosol]
   Genes: Slc1a4 or Slc1a5
   MetaNetX MNXR104847

852. L-serine/L-threonine Na-dependent exchange (Ser-L in)
   Sodium [extracellular space] + L-Serine [extracellular space] + L-Threonine [cytosol] → Sodium [cytosol] + L-Serine [cytosol] + L-Threonine [extracellular space]
   Genes: Slc1a4 or Slc1a5
   MetaNetX MNXR104349

853. L-cystine/glycine exchanger (cystine in)
   L Cystine [extracellular space] + L-Serine [cytosol] → L Cystine [cytosol] + L-Serine [extracellular space]
   Genes: Slc3a1 and Slc7a9
   MetaNetX MNXR97020

854. L-serine via sodium symport
   Sodium [extracellular space] + L-Serine [extracellular space] → Sodium [cytosol] + L-Serine [cytosol]
   Genes: Slc38a1 or Slc38a2 or Slc38a4 or Slc6a14 or Slc6a15 or Slc6a17 or Slc6a18 or Slc6a19
   Rhea 29576, 29577; MetaNetX MNXR104346

855. Serine transport (Na, H coupled)
   H+ [cytosol] + 2 Sodium [extracellular space] + L-Serine [extracellular space] ⇌ H+ [extracellular space] + 2 Sodium [cytosol] + L-Serine [cytosol]
   Genes: Slc38a5
   MetaNetX MNXR104353

Subsystem: TRANSPORT, EXTRACELLULAR